MNXR162406: Efflux of pitavastatin by BCRP from the enterocytes into lumen

Reaction: H(+) [side 1] + ADP [side 1] + Pitavastatin [side 2] + phosphate [side 1] = ATP [side 1] + Pitavastatin [side 1] + H2O [side 1]
Mass and charge balanced. Transport between compartments.

The same reaction in each source database:
- BiGG PTVSTATPtu (Efflux of pitavastatin by BCRP from the enterocytes into lumen): ADP C10H12N5O10P2 [cytosol] + H+ [cytosol] + Phosphate [cytosol] + Pitavastatin [extracellular] = ATP C10H12N5O13P3 [cytosol] + H2O H2O [cytosol] + Pitavastatin [cytosol]
